The PE-PGRS Protein Family (TC 9.B.96)
======================================

Transporter Classification Database family. Class 9: Incompletely Characterized Transport Systems; subclass 9.B: Putative transport proteins. Superfamily: Actinobacterial Outer Membrane Porin (A-OMP) Superfamily.

The N-terminal PE domain is linked to the PGRS domain of variable lengths. These proteins vary in size between ~200 and 2000 aas and are glycine-rich throughout with multiple repeats. Apparent homologues are present in large numbers in mycobacteria, but they are also present in many other bacteria and eukaryotes. Many proteins in TCDB show Glycine-rich domains retrieved by TC-BLAST.